Complex: RARA-WTIP complex
Species: Homo sapiens
Database: CORUM
Description: The retinoic acid receptors mediate both the organismal and cellular effects of intracellular retinoic acids. Co-IP assays to examine the interaction of RARA with other members of the Ajuba/Zyxin family revealed that RARA interacts with Limd1 and WTIP but not with Zyxin or LPP.
Synonyms: NR1B1-WTIP complex
Functions: nucleus; regulation of DNA-templated transcription
Drugs: Using immunoprecipitation assays in HEK293 cells, it was shown that tretinoin (all-trans retinoic acid; atRA) inhibits formation of the RARA-WTIP complex (PMID: 20133701).
Cell line: HEK293 cells
Purification: coimmunoprecipitation
Reference: PMID 20133701

Subunits (2):
- WTIP (WT1 interacting protein): Wilms tumor protein 1-interacting protein
- RARA (retinoic acid receptor alpha): Retinoic acid receptor alpha
